AMP biosynthesis via de novo pathway in Streptococcus uberis (strain ATCC BAA-854 / 0140J)

Class: Purine metabolism

Sub-pathway: AMP from IMP
Step 1 of 2: Adenylosuccinate synthetase, gene purA (SUB0152), UniProt B9DT31, EC 6.3.4.4
  IMP + L-aspartate + GTP = N(6)-(1,2-dicarboxyethyl)-AMP + GDP + phosphate + 2 H(+) [RHEA:15753]
  Cofactors: Mg(2+)
  Location: Cytoplasm
  Function: Plays an important role in the de novo pathway of purine nucleotide biosynthesis. Catalyzes the first committed step in the biosynthesis of AMP from IMP.
  Evidence for the pathway: by sequence model
